Pathway figure: PGC-1A coordinates anabolic and catabolic pathways in skeletal muscle
Paper: Peroxisome Proliferator-activated Receptor γ Coactivator 1α (PGC-1α) Promotes Skeletal Muscle Lipid Refueling in Vivo by Activating de Novo Lipogenesis and the Pentose Phosphate Pathway. Serge Summermatter, et al. J Biol Chem. 2010 Oct 22;285(43):32793-32800. PMC2963391, F6
Text mining of the figure suggests these Mus musculus genes: fa, Fas, Ntp, Cpt1b

Caption: PGC-1α coordinates anabolic and catabolic pathways in skeletal muscle. The model integrates the findings of this study and shows the PGC-1α-mediated coordination of de novo lipogenesis, lipid accumulation, and lipid oxidation. Enzymes being activated by PGC-1α and regulating metabolic key steps are indicated in gray ovals (G6PDH, FAS, and carnitine palmitoyltransferase 1b (CPT-1b)). PGC-1α coordinates anabolic processes (lipogenesis and IMCL accumulation) and catabolic processes (β-oxidation, the Krebs cycle, and oxidative phosphorylation (OXPHOS)) in skeletal muscle. PGC-1α enhances glucose (Glu) uptake and flux through the pentose phosphate pathway. Concomitantly, NADP+ is reduced to NADPH, which serves as reducing agent for lipogenesis. De novo synthesized fatty acids (FA) are then stored as IMCL and serve as energy substrate during endurance exercise. By metabolizing lipids through β-oxidation, the Krebs cycle, and oxidative phosphorylation, ATP for muscle contraction is produced. The flux of glucose toward the pentose phosphate pathway also generates ribose 5-phosphate, which constitutes a structural element of ATP and other nucleotides.
